MNXR134853: Biotin Carboxylase

Reaction: carboxybiotin (MNXM10883) + ADP (MNXM40333) + phosphate (MNXM9) + H2O (WATER) = hydrogencarbonate (MNXM1094693) + biotin (MNXM304) + ATP (MNXM3)
Not balanced or not checked.
Compounds:
- carboxybiotin (MNXM10883; seedM:cpd11415)
- ADP (MNXM40333; chebi:456216), C10H12N5O10P2, charge -3, SMILES NC1=NC=NC2=C1N=CN2[C@@H]1O[C@H](COP(=O)([O-])OP(=O)([O-])[O-])[C@@H](O)[C@H]1O
- phosphate (MNXM9; chebi:43474), HO4P, charge -2, SMILES [H]OP(=O)([O-])[O-]
- H2O (WATER; mnx:WATER), H2O, charge 0, SMILES [H]O[H]
- hydrogencarbonate (MNXM1094693; chebi:17544), CHO3, charge -1, SMILES [H]OC(=O)[O-]
- biotin (MNXM304; chebi:57586), C10H15N2O3S, charge -1, SMILES O=C([O-])CCCC[C@@H]1SC[C@@H]2NC(=O)N[C@@H]21
- ATP (MNXM3; chebi:30616), C10H12N5O13P3, charge -4, SMILES NC1=NC=NC2=C1N=CN2[C@@H]1O[C@H](COP(=O)([O-])OP(=O)([O-])OP(=O)([O-])[O-])[C@@H](O)[C@H]1O

The same reaction in each source database:
- ModelSEED rxn05320 (Biotin Carboxylase): ATP + BIOT + H2CO3 = H2O + ADP + Phosphate + carboxybiotin
